bacilysin biosynthesis

Organisms with evidence: Arabidopsis thaliana, Salinispora tropica, Escherichia coli str. K-12 substr. MG1655, Bacillus subtilis
Source: MetaCyc
The source copy stores no step order; order and directions below are inferred from shared metabolites.

Reactions in order:
1. chorismate <=> prephenate (EC 5.4.99.5; CHORISMATEMUT-RXN)
   enzyme: chorismate mutase [Arabidopsis thaliana], encoded by AtCM2 (At5g10870); located in cytosol
   enzyme: chorismate mutase [Salinispora tropica], encoded by Strop_3818 (A4XBF0)
   enzyme: chorismate mutase, gene not recorded (protein AroH); inhibited by prephenate
   enzyme: chorismate mutase [Escherichia coli], encoded by tyrA (b2600); inhibited by L-tyrosine, prephenate; located in cytosol
   enzyme: chorismate mutase [Arabidopsis thaliana], encoded by AtCM1 (At3g29200); activated by L-tryptophan (allosteric); inhibited by L-phenylalanine (allosteric), L-tyrosine (allosteric); located in chloroplast
   enzyme: chorismate mutase [Arabidopsis thaliana], encoded by CM3 (At1g69370); activated by L-tryptophan (allosteric); inhibited by L-tyrosine (allosteric), L-phenylalanine (allosteric); located in chloroplast
   enzyme: chorismate mutase [Escherichia coli], encoded by pheA (b2599); inhibited by (S)-2-hydroxyglutarate, prephenate (competitive), citrate (competitive), L-phenylalanine (allosteric), 2,4,6-trinitrobenzene sulfonate; located in cytosol
   enzyme: chorismate mutase [Bacillus subtilis], encoded by aroA
   enzyme: chorismate mutase [Bacillus subtilis], encoded by aroH; located in cytosol
2. H+ + prephenate => 3-[(4R)-4-hydroxycyclohexa-1,5-dien-1-yl]-2-oxopropanoate + CO2 (EC 4.1.1.100; RXN-16263)
   enzyme: prephenate decarboxylase [Bacillus subtilis], encoded by bacA (BSU37740)
3. 3-[(4R)-4-hydroxycyclohexa-1,5-dien-1-yl]-2-oxopropanoate => 3-[(1E,4R)-4-hydroxycyclohex-2-en-1-ylidene]-2-oxopropanoate (EC 5.3.3.19; RXN-16264)
   enzyme: 3-[(4R)-4-hydroxycyclohexa-1,5-dien-1-yl]-2-oxopropanoate isomerase [Bacillus subtilis], encoded by bacB (BSU37730)
4. 3-[(1E,4R)-4-hydroxycyclohex-2-en-1-ylidene]-2-oxopropanoate + oxygen + a reduced unknown electron carrier => 3-[(2E,5R)-5-hydroxy-7-oxabicyclo[4.1.0]heptan-2-ylidene]-2-oxopropanoate + H2O + an oxidized unknown electron carrier (EC 1.14.13.-; RXN-16299)
   no enzyme is linked to this step in the database
5. 3-[(2E,5R)-5-hydroxy-7-oxabicyclo[4.1.0]heptan-2-ylidene]-2-oxopropanoate => 3-[(2Z,5R)-5-hydroxy-7-oxabicyclo[4.1.0]heptan-2-ylidene]-2-oxopropanoate (EC 5.3.3.19; RXN-16300)
   enzyme: 3-[(2E,5R)-5-hydroxy-7-oxabicyclo[4.1.0]heptan-2-ylidene]-2-oxopropanoate isomerase [Bacillus subtilis], encoded by bacB (BSU37730)
6. 3-[(2Z,5R)-5-hydroxy-7-oxabicyclo[4.1.0]heptan-2-ylidene]-2-oxopropanoate + NAD(P)H + H+ => 3-[(2S,5R)-5-hydroxy-7-oxabicyclo[4.1.0]heptan-2-yl]-2-oxopropanoate + NAD(P)+ (EC 1.3.1.aa; RXN-16265)
   enzyme: 3-[(2Z,5R)-5-hydroxy-7-oxabicyclo[4.1.0]heptan-2-ylidene]-2-oxopropanoate reductase [Bacillus subtilis], encoded by bacG (BSU37680)
7. 3-[(2E,5R)-5-hydroxy-7-oxabicyclo[4.1.0]heptan-2-ylidene]-2-oxopropanoate + NAD(P)H + H+ => 3-[(2S,5R)-5-hydroxy-7-oxabicyclo[4.1.0]heptan-2-yl]-2-oxopropanoate + NAD(P)+ (EC 1.3.1.aa; RXN-16298)
   enzyme: 3-[(2E,5R)-5-hydroxy-7-oxabicyclo[4.1.0]heptan-2-ylidene]-2-oxopropanoate reductase [Bacillus subtilis], encoded by bacG (BSU37680)
   follows step 4
8. 3-[(2S,5R)-5-hydroxy-7-oxabicyclo[4.1.0]heptan-2-yl]-2-oxopropanoate + L-phenylalanine <=> L-dihydroanticapsin + 3-phenyl-2-oxopropanoate (EC 2.6.1.-; RXN-16297)
   enzyme: 3-[(2S,5R)-5-hydroxy-7-oxabicyclo[4.1.0]heptan-2-yl]-2-oxopropanoate aminotransferase [Bacillus subtilis], encoded by bacF (BSU37690)
   follows step 6
9. L-dihydroanticapsin + NAD+ => L-anticapsin + NADH + H+ (EC 1.1.1.385; RXN-16285)
   enzyme: dihydroanticapsin dehydrogenase [Bacillus subtilis], encoded by bacC (BSU37720)
10. ATP + L-alanine + L-anticapsin => ADP + phosphate + bacilysin + H+ (EC 6.3.2.49; RXN-16296)
   enzyme: L-alanine-anticapsin ligase [Bacillus subtilis], encoded by bacD (BSU37710)

Genes (14): AtCM2, Strop_3818, tyrA, AtCM1, CM3, pheA, aroA, aroH, bacA, bacB, bacG, bacF, bacC, bacD

Identifier: PWY-7626
Pathway class: Antibiotic Biosynthesis
Expected taxonomic range: Bacteria
